GCLC: innate immunity interactions
Curated in InnateDB. Organism: Homo sapiens.

GCLC mRNA physically associates with ELAVL1 (physical association). coimmunoprecipitation, epithelial cell, cervical cancer cell line, PMID 19322201
GCLC physically associates with GCLM (physical association; GCLC as enzyme, GCLM as cofactor). comigration in non denaturing gel electrophoresis, PMID 9841880